Reaction: Adipate + CoA + ATP <=> Adipyl-CoA + AMP + Diphosphate
KEGG reaction R06944

Equation:
Adipate + CoA + ATP <=> Adipyl-CoA + AMP + Diphosphate

Compounds:
ATP (C00002, C10H16N5O13P3)
CoA (C00010, C21H36N7O16P3S)
Diphosphate (C00013, H4P2O7)
AMP (C00020, C10H14N5O7P)
Adipate (C06104, C6H10O4)
Adipyl-CoA (C14143, C27H44N7O19P3S)

Substrate-product pairs:
CoA / Adipyl-CoA (RC00004)
Adipate / Adipyl-CoA (RC00014)

Pathways:
Caprolactam degradation (map00930)
Metabolic pathways (map01100)
Microbial metabolism in diverse environments (map01120)
Degradation of aromatic compounds (map01220)

Enzymes:
(EC 6.2.1.-)

Comment:
adipate-CoA ligase
